Organism: Cryptococcus deneoformans (strain JEC21 / ATCC MYA-565) (Cryptococcus neoformans var. neoformans serotype D)

Member: Galactose-1-phosphate uridylyltransferase, gene GAL7 (CNM00620), UniProt P0CN76, EC 2.7.7.12
  alpha-D-galactose 1-phosphate + UDP-alpha-D-glucose = alpha-D-glucose 1-phosphate + UDP-alpha-D-galactose [RHEA:13989]
  Cofactors: Zn(2+)

Pathway: galactose metabolism (carbohydrate metabolism) in Cryptococcus deneoformans (strain JEC21 / ATCC MYA-565) (Cryptococcus neoformans var. neoformans serotype D).
